NLRX1 (Homo sapiens): relations recorded in Comparative Toxicogenomics Database
Gene-to-gene relations here were derived automatically, often by joining two papers through a shared chemical. They need not mean that one gene acts on the other.

NLRX1 controls expression of BDNF [PMID 35410500].
NLRX1 has its expression controlled by MIR497 [PMID 35410500]; NOG [PMID 27188386]; SNHG12 [PMID 35410500].
NLRX1 is affected by 1,4-phenylenediamine [PMID 27585668]; 17beta-estradiol [PMID 22574217]; Arsenic [PMID 32525701]; Lactic Acid [PMID 30851411]; N,N,N',N'-tetrakis(2-pyridylmethyl)ethylenediamine [PMID 12756304]; aflatoxin B1 [PMID 21641981]; benzo[a]pyrene [PMID 27901495, 32717239]; bisphenol A [PMID 31601247]; bupivacaine [PMID 35410500]; butanal [PMID 26079696]; cannabidiol [PMID 27714895]; cisplatin [PMID 27392435, 27594783]; cyclosporin A [PMID 20106945]; dorsomorphin [PMID 27188386]; doxorubicin [PMID 29803840]; ethyl methanesulfonate [PMID 23649840]; formaldehyde [PMID 23649840]; ivermectin [PMID 32959892]; mercury dibromide [PMID 27188386]; methyl methanesulfonate [PMID 23649840]; ozone [PMID 35430440]; phenylmercury acetate [PMID 26272509, 27188386]; sodium arsenite [PMID 34032870]; temozolomide [PMID 31758290]; urethane [PMID 28818685].
NLRX1 is affected by valproic acid [PMID 25979313, 28001369, 29154799, 29501571].